Organism: Finegoldia magna (strain ATCC 29328 / DSM 20472 / WAL 2508) (Peptostreptococcus magnus)

Sub-pathway: XMP from xanthine
Step 1 of 1: Xanthine phosphoribosyltransferase, gene xpt (FMG_1031), UniProt B0S259, EC 2.4.2.22
  XMP + diphosphate = xanthine + 5-phospho-alpha-D-ribose 1-diphosphate [RHEA:10800]
  Location: Cytoplasm
  Function: Converts the preformed base xanthine, a product of nucleic acid breakdown, to xanthosine 5'-monophosphate (XMP), so it can be reused for RNA or DNA synthesis.
  Evidence for the pathway: by sequence model

Pathway: XMP biosynthesis via salvage pathway (purine metabolism) in Finegoldia magna (strain ATCC 29328 / DSM 20472 / WAL 2508) (Peptostreptococcus magnus).
